Differential expression of gibberellin metabolism and signalling genes
Transcriptional signatures associated with female receptivity and longevity in genetically male-sterile wheat (Triticum aestivum L.). Ryan Whitford, et al. Sci Rep. 2026;16(NA). PMC13083934, F5

Differential expression of gibberellin metabolism and signalling genes. The scheme (A) shows a stylized version of the KEGG pathway for GA biosynthesis enzymes (rectangles), GA deactivation enzymes (hexagonal boxes), bioactive GAs (boxed) and GA signalling proteins (ellipsoids)107–109. Total expression profiles (B) for GA signalling genes. Each graph depicts whole ms1d pistil samples at Waddington stages 8 and 9 (W8, W9), 3, 7, and 10 days post gaping (left), with equivalent styloid/stigma hair samples for 3, 7 and 10 days post gaping (right)

Text mining of the figure suggests these Homo sapiens genes: CPP
